Curated chemical-gene interactions, Comparative Toxicogenomics Database
Organism: Macaca mulatta

The compound binds to protein:
- DRD2 (PMID 22214649)

Compound: Risperidone (MeSH D018967)
